glycochenodeoxycholate + 3'-phosphoadenylyl sulfate = glycochenodeoxycholate 3-sulfate + adenosine 3',5'-bisphosphate + H(+)
Rhea reaction RHEA:85747

Left side:
- glycochenodeoxycholate: CHEBI:36252; formula C26H42NO5, charge -1; SMILES C[C@H](CCC(=O)NCC(=O)[O-])[C@H]1CC[C@H]2[C@@H]3[C@H](O)C[C@@H]4C[C@H](O)CC[C@]4(C)[C@H]3CC[C@]12C
- 3'-phosphoadenylyl sulfate [3'-phosphonato-5'-adenylyl sulfate(4−)]: CHEBI:58339; formula C10H11N5O13P2S, charge -4; SMILES Nc1ncnc2c1ncn2[C@@H]1O[C@H](COP(=O)([O-])OS(=O)(=O)[O-])[C@@H](OP(=O)([O-])[O-])[C@H]1O
Right side:
- glycochenodeoxycholate 3-sulfate [glycochenodeoxycholate 3-sulfate(2−)]: CHEBI:234533; formula C26H41NO8S, charge -2; SMILES C[C@H](CCC(=O)NCC(=O)[O-])[C@H]1CC[C@H]2[C@@H]3[C@H](O)C[C@@H]4C[C@H](OS(=O)(=O)[O-])CC[C@]4(C)[C@H]3CC[C@]12C
- adenosine 3',5'-bisphosphate [adenosine 3',5'-bismonophosphate(4−)]: CHEBI:58343; formula C10H11N5O10P2, charge -4; SMILES Nc1ncnc2c1ncn2[C@@H]1O[C@H](COP(=O)([O-])[O-])[C@@H](OP(=O)([O-])[O-])[C@H]1O
- H(+) [hydron]: CHEBI:15378; formula H, charge 1; SMILES [H+]
Reaction SMILES (left to right): [H][C@@]12C[C@H](O)CC[C@]1(C)[C@@]1([H])CC[C@@]3(C)[C@@]([H])(CC[C@]3([H])[C@H](C)CCC(=O)NCC(=O)[O-])[C@]1([H])[C@H](O)C2.NC1=NC=NC2=C1N=CN2[C@@H]1O[C@H](COP(=O)([O-])OS(=O)(=O)[O-])[C@@H](OP(=O)([O-])[O-])[C@H]1O>>[H][C@@]12C[C@H](OS(=O)(=O)[O-])CC[C@]1(C)[C@@]1([H])CC[C@@]3(C)[C@@]([H])(CC[C@]3([H])[C@H](C)CCC(=O)NCC(=O)[O-])[C@]1([H])[C@H](O)C2.NC1=NC=NC2=C1N=CN2[C@@H]1O[C@H](COP(=O)([O-])[O-])[C@@H](OP(=O)([O-])[O-])[C@H]1O.[H+]
Status: approved, chemically balanced.

Enzymes curated in Swiss-Prot (4 proteins, 4 organisms):
- Homo sapiens (Human): SULT2A1, Sulfotransferase 2A1 (Q06520; physiological direction left-to-right; experimental; PMID:20102295)
- Macaca fascicularis (Crab-eating macaque) (Cynomolgus monkey): SULT2A1, Sulfotransferase 2A1 (P52842; physiological direction left-to-right; by similarity)
- Mus musculus (Mouse): Sult2a1, Sulfotransferase 2A1 (P52843; physiological direction left-to-right; by similarity)
- Rattus norvegicus (Rat): Sult2a1, Sulfotransferase 2A1 (P15709; physiological direction left-to-right; by similarity)

Literature: PMID:20102295
